# FabT regulon

Organism: Streptococcus equi subsp. zooepidemicus MGCS10565
Source: RegPrecise 3
Regulator type: Transcription factor
Regulation mode: repressor
Size: 10 genes in 3 operons
Method: comparative genomics reconstruction; positions are relative to the first gene's start codon

Regulated operons:
Operon fabK-fabD-fabG-fabF-accB-fabZ
  Sites: CCTTTGACATTCAAATC at -277 (score 4.7); AGTTTGATTATCAAATT at -49 (score 6.2)
  fabK (Sez_0408): Enoyl-[acyl-carrier-protein] reductase [FMN] (EC 1.3.1.9)
  fabD (Sez_0409): Malonyl CoA-acyl carrier protein transacylase (EC 2.3.1.39)
  fabG (Sez_0410): 3-oxoacyl-[acyl-carrier protein] reductase (EC 1.1.1.100)
  fabF (Sez_0411): 3-oxoacyl-[acyl-carrier-protein] synthase, KASII (EC 2.3.1.41)
  accB (Sez_0412): Biotin carboxyl carrier protein of acetyl-CoA carboxylase (EC 6.4.1.2)
  fabZ (Sez_0413): (3R)-hydroxymyristoyl-[acyl carrier protein] dehydratase (EC 4.2.1.-)
Operon fabM
  Site: AATTTGATTGTCAAATT at -3 (score 6.3)
  fabM (Sez_0404): enoyl-CoA hydratase
Operon fabT-fabH-acpP
  Site: ACTTTGAAAATCAAAGT at -42 (score 5.7)
  fabT (Sez_0405): Fatty acid biosynthesis transcriptional regulator FabT, MarR family
  fabH (Sez_0406): 3-oxoacyl-[acyl-carrier-protein] synthase, KASIII (EC 2.3.1.41)
  acpP (Sez_0407): Acyl carrier protein

Biological process: Fatty acid biosynthesis
Effector: Long-chain acyl-ACP
Regulator family: MarR
Regulator locus tag: Sez_0405
Regulog: FabT - Streptococcaceae
